# DDB_G0280955

Organism: Dictyostelium discoideum
Source: Gene Ontology annotations (dictyBase)

Regulated targets (1):
- rab8A (P20790), Rab GTPase: target of GTPase activator activity, direct assay, PMID 18636095

Regulator gene: RabGAP/TBC domain-containing protein
